Organism: Bacillus subtilis 168
Source: BsubCyc 2.6

Reaction steps:
1. 1D-chiro-inositol + NAD+ <=> 1-keto-D-chiro-inositol + NADH + H+ (EC 1.1.1.369)
   enzyme: 1D-chiro-inositol 1-dehydrogenase, encoded by iolG (BSU39700); evidence: experimental, PMID 16461681
2. 1-keto-D-chiro-inositol <=> scyllo-inosose (EC 5.3.99.11)
   enzyme: scyllo-inosose epimerase/isomerase, encoded by iolI (BSU39680); cofactors: Mn2+; evidence: experimental, PMID 16461681
3. scyllo-inositol + NAD+ <=> scyllo-inosose + NADH + H+ (EC 1.1.1.370)
   enzyme: scyllo-inositol 2-dehydrogenase (NAD+), encoded by iolX (BSU10850); evidence: experimental, PMID 20133360
4. NAD+ + myo-inositol <=> scyllo-inosose + NADH + H+ (EC 1.1.1.18)
   enzyme: myo-inositol 2-dehydrogenase, encoded by iolG (BSU39700); evidence: experimental, PMID 112095
5. scyllo-inosose => H2O + 3D-(3,5/4)-trihydroxycyclohexane-1,2-dione (EC 4.2.1.44)
   enzyme: 2-keto-myo-inositol dehydratase, encoded by iolE (BSU39720)
6. 3D-(3,5/4)-trihydroxycyclohexane-1,2-dione + H2O => 5-deoxy-D-glucuronate + H+ (EC 3.7.1.22)
   enzyme: 3D-(3,5/4)-trihydroxycyclohexane-1,2-dione hydrolase, encoded by iolD (BSU39730)
7. 5-deoxy-D-glucuronate <=> 2-deoxy-5-dehydro-D-gluconate (EC 5.3.1.30)
   enzyme: 5-deoxy-D-glucuronate isomerase, encoded by iolB (BSU39750); evidence: experimental, PMID 18310071
8. 2-deoxy-5-dehydro-D-gluconate + ATP => H+ + 5-dehydro-2-deoxy-D-gluconate 6-phosphate + ADP (EC 2.7.1.92)
   enzyme: 2-deoxy-5-keto-D-gluconic acid kinase, encoded by iolC (BSU39740)
9. 5-dehydro-2-deoxy-D-gluconate 6-phosphate => malonate semialdehyde + dihydroxyacetone phosphate (EC 4.1.2.29)
   enzyme: 2-deoxy-5-keto-D-gluconic acid 6-phosphate aldolase, encoded by iolJ (BSU39670)
10. malonate semialdehyde + coenzyme A + NAD+ => acetyl-CoA + CO2 + NADH (EC 1.2.1)
   enzyme: malonate-semialdehyde dehydrogenase, encoded by mmsA (BSU39760); evidence: experimental, PMID 16332250

Genes (9): iolG, iolI, iolX, iolE, iolD, iolB, iolC, iolJ, iolA

This is the pathway myo-, chiro- and scillo-inositol degradation

Identifier: PWY-7237
Pathway class: Alditol Degradation
Sub-pathways: myo-inositol degradation I
Linked pathways: dihydroxyacetone phosphate -> glycolysis I (from glucose-6P); 1D-chiro-inositol -> transport; myo-inositol -> transport; scyllo-inositol -> transport

Summary:
General Background

Inositol is the generic name for 1,2,3,4,5,6-cyclohexanehexol. Epimerization of the six hydroxyl groups results in nine stereoisomers.

myo-Inositol is the physiologically most common stereoisomer and is distributed abundantly (but not universally) throughout the biological system. It is an essential polyol in eukaryotes, where its phospholipid derivative phosphatidylinositol (PI) is an important constituent of phospholipid membranes. PI is also cleaved by phospholipase C to generate inositol phosphate (IP) and diacyglycerol, both of which are central cell signalling molecules.

scyllo-Inositol is a relatively rare form of inositol but is sometimes found in organisms. It has been documented in Chrysanthemum buds [PMID 10830508] and in barley seeds, where it is present in phosphatidylinositol [PMID 7755633]. The phosphatidylinositol synthase of Tetrahymena vorax can act on scyllo-inositol [PMID 17403152]. In mammals, scyllo-inositol has been shown to localize in the kidney and brain [PMID 5644141], and an enzyme from bovine brain was found to interconvert myo-inositol and scyllo-inositol [PMID 1267771].

1D-chiro-inositol is a relatively rare form of inositol. Minor amounts have been found in animal and human tissue sources [PMID 6643610]|, and it has been shown that 1D-chiro-inositol and myo-inositol are components of two different inositol phosphoglycan (IPG) molecules in mammalian systems [PMID 2833261, 2517463]. 

About This Pathway

A pathway for the degradation of myo-inositol was initially characterized in Enterobacter aerogenes [PMID 5905122, 5905123, 4328832]. Since then many microorganisms have been reported to be able to grow on myo-inositol as their sole carbon source, including the yeast Myxozyma melibiosi [PMID 4351258].

More recent studies in Bacillus subtilis have identified multiple genes required for myo-inositol catabolism. The iol divergon includes the operons iolABCDEFGHIJ and iolRS [PMID 9226270], and the iolT gene [PMID 11807058]. Seven of these genes encode the enzymes that catalyze the complete degradation of myo-inositol to dihydroxyacetone phosphate, acetyl-CoA and CO2.

Characterization of the iolG-enoded inositol dehydrogenase found that the enzyme can also act on 1D-chiro-inositol [PMID 16461681]. The product of this reaction, 1-keto-D-chiro-inositol, can be converted by the iolI-encoded scyllo-inosose epimerase/isomerase to scyllo-inosose, an intermediate in myo-inositol degradation.

Another study found that Bacillus subtilis can also grow using scyllo-inositol as its sole carbon source [PMID 20133360]. The organism possesses two enzymes that can catalyze the conversion of scyllo-inositol to scyllo-inosose, encoded by iolW and iolX. However, only the NAD+-dependent IolX is involved in scyllo-inositol catabolism. The other enzyme, which is NADP+-dependent, may be involved in scyllo-inositol biosynthesis [PMID 20133360].
